Organism: Mycobacterium bovis (strain BCG / Pasteur 1173P2)

Sub-pathway: 7,8-dihydroneopterin triphosphate from GTP
Step 1 of 1: GTP cyclohydrolase 1, gene folE (BCG_3673c), UniProt A1KPU4, EC 3.5.4.16
  GTP + H2O = 7,8-dihydroneopterin 3'-triphosphate + formate + H(+) [RHEA:17473]
  Evidence for the pathway: by sequence model

Pathway: 7,8-dihydroneopterin triphosphate biosynthesis (cofactor biosynthesis) in Mycobacterium bovis (strain BCG / Pasteur 1173P2).
